Organism: Ruegeria sp. (strain TM1040) (Silicibacter sp.)

Sub-pathway: GMP from guanine
Step 1 of 1: Xanthine-guanine phosphoribosyltransferase, gene gpt (TM1040_1146), UniProt Q1GHI7, EC 2.4.2.-, 2.4.2.22
  guanine + 5-phospho-alpha-D-ribose 1-diphosphate => GMP + diphosphate [RHEA:25424]
  xanthine + 5-phospho-alpha-D-ribose 1-diphosphate => XMP + diphosphate [RHEA:10800]
  hypoxanthine + 5-phospho-alpha-D-ribose 1-diphosphate => IMP + diphosphate [RHEA:17973]
  Cofactors: Mg(2+)
  Location: Cell inner membrane; Peripheral membrane protein
  Function: Purine salvage pathway enzyme that catalyzes the transfer of the ribosyl-5-phosphate group from 5-phospho-alpha-D-ribose 1-diphosphate (PRPP) to the N9 position of the 6-oxopurines guanine and xanthine to form the corresponding ribonucleotides GMP (guanosine 5'-monophosphate) and XMP (xanthosine 5'-monophosphate), with the release of PPi. To a lesser extent, also acts on hypoxanthine.
  Evidence for the pathway: by sequence model

Pathway: GMP biosynthesis via salvage pathway (purine metabolism) in Ruegeria sp. (strain TM1040) (Silicibacter sp.).
